Set: LEAF
Species: Arabidopsis thaliana
Database: PlantGSEA
Description: PO:0025034 leaf
Collection: other

Genes (42):
- ABCI17 (non-intrinsic ABC protein 3)
- AGL86 (AGAMOUS-like 86)
- AGL87 (AGAMOUS-like 87)
- APE2 (Glucose-6-phosphate/phosphate translocator-like protein)
- AT1G29010 (verprolin)
- AT2G34010 (verprolin)
- AT5G63370 (Protein kinase superfamily protein)
- EIN4 (Signal transduction histidine kinase, hybrid-type, ethylene sensor)
- ERS1 (ethylene response sensor 1)
- ERS2 (ethylene response sensor 2)
- ETR1 (Signal transduction histidine kinase, hybrid-type, ethylene sensor)
- ETR2 (Signal transduction histidine kinase, hybrid-type, ethylene sensor)
- GAF1 (Polymerase/histidinol phosphatase-like protein)
- GATL10 (galacturonosyltransferase-like 10)
- GATL3 (galacturonosyltransferase-like 3)
- GATL5 (galacturonosyltransferase 5)
- GATL7 (galacturonosyltransferase-like 7)
- GDC1 (Ankyrin repeat family protein)
- HAT1 (Homeobox-leucine zipper protein 4 (HB-4) / HD-ZIP protein)
- HCF244 (NAD(P)-binding Rossmann-fold superfamily protein)
- LGT8 (glucosyl transferase family 8)
- LGT9 (Nucleotide-diphospho-sugar transferases superfamily protein)
- LYK4 (protein kinase family protein / peptidoglycan-binding LysM domain-containing protein)
- MDO1 (telomere-capping, CST complex subunit)
- MIR171a (ncRNA)
- MLP328 (MLP-like protein 328)
- NAC3 (NAC domain containing protein 3)
- NDR1 (Late embryogenesis abundant (LEA) hydroxyproline-rich glycoprotein family)
- NG1 (Pentatricopeptide repeat (PPR-like) superfamily protein)
- PCR2 (PLANT CADMIUM RESISTANCE 2)
- PGLCT (plastidic GLC translocator)
- PGR7 (proton gradient regulation 7)
- PP2-B14 (phloem protein 2-B14)
- PUM23 (pumilio 23)
- RCP1 (root cap 1 (RCP1))
- SAP130a (Cleavage and polyadenylation specificity factor (CPSF) A subunit protein)
- SAP130b (Cleavage and polyadenylation specificity factor (CPSF) A subunit protein)
- SAP5 (A20/AN1-like zinc finger family protein)
- U11/U12-31K (RNA recognition motif and CCHC-type zinc finger domains containing protein)
- WAKL10 (WALL ASSOCIATED KINASE (WAK)-LIKE 10)
- WIN1 (HOPW1-1-interacting 1)
- ZIFL1 (zinc induced facilitator-like 1)
